Sevoflurane Drug Metabolism Action Pathway (PW145322)

Organism: Homo sapiens
Category: Drug Action

Compounds and other labels in the diagram:
Sevoflurane